Organism: Mus musculus
Source: PhosphoSitePlus kinase-substrate dataset
Notation: residue and position, then seven residues on each side, with modifiable residues in lower case

Substrates (8):
- Ackr3 (atypical chemokine receptor 3): T352 DAsRVsEtEysALEQ (in vivo, human kinase); S350 LIDAsRVsEtEysAL (in vivo, human kinase)
- Adrb2 (adrenergic receptor, beta 2): S355 KTYGNGYssNSNGRT (in vivo, human kinase); S356 TYGNGYssNSNGRTD (in vivo, human kinase)
- Cxcr4 (C-X-C motif chemokine receptor 4): S354 VsTESEsssFHSs__ (in vivo, human kinase); S353 sVsTESEsssFHSs_ (in vivo, human kinase)
- Oprd1 (opioid receptor, delta 1): S363 RVtACtPsDGPGGGA (in vivo, human kinase)
- Oprm1 (opioid receptor, mu 1): T376 NtREHPstANtVDRT (in vivo, human kinase); T370 sARIRQNtREHPstA (in vivo, human kinase); S375 QNtREHPstANtVDR (in vivo, human kinase); T379 EHPstANtVDRTNHQ (in vivo, human kinase)
- Rdx (radixin): T564 AGRDKYKtLRQIRQG in ERM_C (in vitro, human kinase)
- Tubb3 (tubulin, beta 3 class III): S444 YEDDDEEsEAQGPK_ (in vitro, human kinase)
- Vcl (vinculin): S721 DEAIDtksLLDAsEE in Vinculin (in vivo, human kinase)

Kinase: Grk2 (G protein-coupled receptor kinase 2)
